SCN3B (sodium channel, voltage-gated, type III, beta)
Signalling relations curated in SPIKE. Organism: Homo sapiens.

- Upstream: TP53 activates (+) SCN3B by transcription regulation. Automated transfer [Riley 2008, PMID 18431400]